Mamld1 (MGI:MGI:3045303)
Organism: Mus musculus
Type: Gene Ontology causal activity model

Annotated activities:
- Mamld1 acts causally upstream of or within regulation of transcription by RNA polymerase II [PMID 23087174]
- Mamld1 has no recorded molecular function [GO_REF:0000015]